Pard6a (MGI:MGI:1927223)
GO-CAM causal activity model. Organism: Mus musculus.

Annotated activities:
- Pard6a acts causally upstream of or within negative regulation of protein phosphorylation [genetic interaction: PMID 24305805]
- Pard6a has protein binding; input Prkcz2 [physical interaction: PMID 14685273]
Other statements:
- Pard6a (located in apical part of cell (part of columnar/cuboidal epithelial cell; part of left lung epithelium)) [direct assay: PMID 21385765]
- Pard6a (located in apical part of cell (part of columnar/cuboidal epithelial cell; part of right lung epithelium)) [direct assay: PMID 21385765]
- Pard6a (located in apical part of cell (part of epithelial cell of lung; part of left lung epithelium)) [direct assay: PMID 21385765]
- Pard6a (located in apical part of cell (part of epithelial cell of lung; part of right lung epithelium)) [direct assay: PMID 21385765]
- Pard6a (located in cell cortex) [direct assay: PMID 15028215]
- Pard6a (located in cytoplasm) [direct assay: PMID 14685273]